STS, steroid sulfatase (microsomal), isozyme S (Homo sapiens)
============================================================

Lipid-related gene in the LIPID MAPS Proteome Database (LMP006680). Gene ID 412. UniProt P08842.

Synonyms: ARSC; ARSC1; ASC; ES; SSDD; XLI
Map Location: Xp22.32
EC Number: 3.1.6.2
Summary: The protein encoded by this gene catalyzes the conversion of sulfated steroid precursors to estrogens during pregnancy. The encoded protein is found in the endoplasmic reticulum, where it acts as a homodimer. Mutations in this gene are known to cause X-linked ichthyosis (XLI). [provided by RefSeq, Jul 2008]
Catalytic Activity: 3-beta-hydroxyandrost-5-en-17-one 3-sulfate + H(2)O = 3-beta-hydroxyandrost-5-en-17-one + sulfate.
Cofactor: Name=Ca(2+); Xref=ChEBI
Disease: Ichthyosis, X-linked (IXL) [MIM
Function: Conversion of sulfated steroid precursors to estrogens during pregnancy.
Ptm: The conversion to 3-oxoalanine (also known as C- formylglycine, FGly), of a serine or cysteine residue in prokaryotes and of a cysteine residue in eukaryotes, is critical for catalytic activity.
Similarity: Belongs to the sulfatase family.
Subcellular Location: Endoplasmic reticulum membrane; Multi-pass membrane protein.
Subunit: Homodimer.
KEGG pathways: Steroid hormone biosynthesis
Reactome pathways: Glycosphingolipid metabolism; The activation of arylsulfatases
GO function: metal ion binding (IEA); steryl-sulfatase activity (TAS); sulfuric ester hydrolase activity (IDA)
GO process: cellular protein metabolic process (TAS); epidermis development (TAS); female pregnancy (IEA); glycosphingolipid metabolic process (TAS); post-translational protein modification (TAS); small molecule metabolic process (TAS); sphingolipid metabolic process (TAS); steroid catabolic process (TAS)
GO component: Golgi apparatus (TAS); endoplasmic reticulum (TAS); endoplasmic reticulum lumen (TAS); endoplasmic reticulum membrane (TAS); endosome (TAS); integral component of membrane (IEA); intracellular membrane-bounded organelle (TAS); lysosome (TAS); membrane (TAS); plasma membrane (TAS)
Domains: Alkaline phosphatase-like, alpha/beta/alpha; Alkaline-phosphatase-like, core domain; Sulfatase; Sulfatase, conserved site